MNXR164211: reaction in the MetaNetX namespace

Reaction: 4 a reduced ferredoxin [iron-sulfur] cluster (MNXM169) + 3 H(+) (MNXM1) + O2 (MNXM735438) + 2 3,5-dibromobenzene-1,2-diol (MNXM746116) = 4 an oxidized ferredoxin [iron-sulfur] cluster (MNXM178) + bromide (MNXM740736) + 3-bromo-5-(3,5-dibromo-2-hydroxyphenoxy)benzene-1,2-diol (MNXM818703) + 2 H2O (WATER)
Mass and charge balanced.
Compounds:
- a reduced ferredoxin [iron-sulfur] cluster (MNXM169; metacycM:Reduced-ferredoxins), Fe2S2*8, charge 1, SMILES [*][*][Fe+2]1([*][*])[S-2][Fe+3]([*][*])([*][*])[S-2]1
- H(+) (MNXM1; mnx:PROTON), H, charge 1, SMILES [H+]
- O2 (MNXM735438; chebi:15379), O2, charge 0, SMILES O=O
- 3,5-dibromobenzene-1,2-diol (MNXM746116; chebi:140214), C6H4Br2O2, charge 0, SMILES OC1=C(O)C(Br)=CC(Br)=C1
- an oxidized ferredoxin [iron-sulfur] cluster (MNXM178; metacycM:Oxidized-ferredoxins), Fe2S2*8, charge 2, SMILES [*][*][Fe+3]1([*][*])[S-2][Fe+3]([*][*])([*][*])[S-2]1
- bromide (MNXM740736; chebi:15858), Br, charge -1, SMILES [Br-]
- 3-bromo-5-(3,5-dibromo-2-hydroxyphenoxy)benzene-1,2-diol (MNXM818703; metacycM:CPD-20598), C12H7Br3O4, charge 0, SMILES OC1=CC(OC2=CC(Br)=CC(Br)=C2O)=CC(Br)=C1O
- H2O (WATER; mnx:WATER), H2O, charge 0, SMILES [H]O[H]
EC numbers: 1.14.19.M18

The same reaction in each source database:
- MetaCyc RXN-19118: 2 3,5-dibromocatechol + dioxygen + 4 a reduced ferredoxin [iron-sulfur] cluster + 3 H+ => 3-bromo-5-(3,5-dibromo-2-hydroxyphenoxy)benzene-1,2-diol + 2 H2O + 4 an oxidized ferredoxin [iron-sulfur] cluster + bromide
